NFKBIA (NFKB inhibitor alpha)
Homo sapiens, OmniPath curated transcription factor targets

Targets, with the resources that list them (19):
- CCL5 (C-C motif chemokine ligand 5): TRRUST; PMID 15228586
- CD40 (CD40 molecule): TRRUST; PMID 9733827
- CD58 (CD58 molecule): TRRUST; PMID 9733827
- CXCL8 (C-X-C motif chemokine ligand 8): TRRUST; PMID 12296854
- EBI3 (Epstein-Barr virus induced 3): TRRUST; PMID 9733827
- FAS (Fas cell surface death receptor): TRRUST; PMID 9733827
- ICAM1 (intercellular adhesion molecule 1): TRRUST; PMID 12490396, 9733827, 9990039
- IFNB1 (interferon beta 1): TRRUST; PMID 10074115
- IL1B (interleukin 1 beta): TRRUST; PMID 15228586
- MMP1 (matrix metallopeptidase 1): TRRUST; PMID 11376631
- MMP3 (matrix metallopeptidase 3): TRRUST; PMID 11376631
- MMP9 (matrix metallopeptidase 9): TRRUST; PMID 11376631
- NFKB1 (nuclear factor kappa B subunit 1): TRRUST; PMID 11278471, 15713458, 17148610, 18606063, 20173029, 9500973
- NOS2 (nitric oxide synthase 2): TRRUST; PMID 17478759
- PON2 (paraoxonase 2): TRRUST; PMID 19401157
- RELA (RELA proto-oncogene, NF-kB subunit): TRRUST; PMID 11278471, 15713458, 17148610, 18606063, 20173029, 9500973
- S100A6 (S100 calcium binding protein A6): TRRUST; PMID 12859951
- TNFSF10 (TNF superfamily member 10): TRRUST; PMID 11544302
- TRAF1 (TNF receptor associated factor 1): TRRUST; PMID 9733827
